Dextran Sulfate
Sus scrofa, Comparative Toxicogenomics Database, MeSH D016264

Dextran Sulfate results in increased expression of mRNA:
- CASP1, IL18, IL1B, NLRP3, PYCARD (PMID 30270565)

Dextran Sulfate results in increased expression of protein:
- CASP1, NLRP3, PYCARD (PMID 30270565)

Interactions in context:
- [Dextran Sulfate co-treated with Zearalenone] results in increased expression of CASP1 mRNA (PMID 30270565)
- [Dextran Sulfate co-treated with Zearalenone] results in increased expression of CASP1 protein (PMID 30270565)
- Zearalenone inhibits the reaction [Dextran Sulfate results in increased expression of CASP1 mRNA] (PMID 30270565)
- [Dextran Sulfate co-treated with Zearalenone] results in increased expression of IL18 mRNA (PMID 30270565)
- Dextran Sulfate inhibits the reaction [Zearalenone results in increased expression of IL18 mRNA] (PMID 30270565)
- Zearalenone inhibits the reaction [Dextran Sulfate results in increased expression of IL18 mRNA] (PMID 30270565)
- [Dextran Sulfate co-treated with Zearalenone] results in increased expression of IL1B mRNA (PMID 30270565)
- Dextran Sulfate inhibits the reaction [Zearalenone results in increased expression of IL1B mRNA] (PMID 30270565)
- Zearalenone inhibits the reaction [Dextran Sulfate results in increased expression of IL1B mRNA] (PMID 30270565)
- [Dextran Sulfate co-treated with Zearalenone] results in increased expression of NLRP3 mRNA (PMID 30270565)
- [Dextran Sulfate co-treated with Zearalenone] results in increased expression of NLRP3 protein (PMID 30270565)
- Dextran Sulfate inhibits the reaction [Zearalenone results in increased expression of NLRP3 mRNA] (PMID 30270565)
- Zearalenone inhibits the reaction [Dextran Sulfate results in increased expression of NLRP3 mRNA] (PMID 30270565)
- Zearalenone inhibits the reaction [Dextran Sulfate results in increased expression of NLRP3 protein] (PMID 30270565)
- [Dextran Sulfate co-treated with Zearalenone] results in increased expression of PYCARD mRNA (PMID 30270565)
- [Dextran Sulfate co-treated with Zearalenone] results in increased expression of PYCARD protein (PMID 30270565)

Effects on cell and tissue processes:
- [Zearalenone results in decreased response to toxic substance] which results in decreased susceptibility to Dextran Sulfate, in Intestinal Mucosa, Cell Line (PMID 30270565)
